POC testing as a pathway to BVDV eradication
From Control to Eradication: The Role of Point-of-Care Testing in Modernising Australia’s Bovine Viral Diarrhoea (BVD) Disease Management. Stephen Ogada, et al. Viruses. 2026 Jun;18(6). PMC13307850, F2

POC testing as a pathway to BVDV eradication. Created in BioRender. Ogada, S. (2026) https://BioRender.com/juzvedo (accessed on 20 May 2026)
